# TNF-alpha/NF-kappa B signaling complex (CHUK, BTRC, NFKB2, PPP6C, REL, CUL1, IKBKE, SAPS2, SAPS1, ANKRD28, RELA, SKP1)

Organism: Homo sapiens
Source: CORUM
Purification: tandem affinity purification
Reference: PMID 14743216

Subunits (12):
- ANKRD28 (ankyrin repeat domain 28): Serine/threonine-protein phosphatase 6 regulatory ankyrin repeat subunit A
- BTRC (beta-transducin repeat containing E3 ubiquitin protein ligase): F-box/WD repeat-containing protein 1A
- CHUK (component of inhibitor of nuclear factor kappa B kinase complex): Inhibitor of nuclear factor kappa-B kinase subunit alpha
- CUL1 (cullin 1): Cullin-1
- IKBKE (inhibitor of nuclear factor kappa B kinase subunit epsilon): Inhibitor of nuclear factor kappa-B kinase subunit epsilon
- NFKB2 (nuclear factor kappa B subunit 2): Nuclear factor NF-kappa-B p100 subunit
- PPP6C (protein phosphatase 6 catalytic subunit): Serine/threonine-protein phosphatase 6 catalytic subunit
- PPP6R1 (protein phosphatase 6 regulatory subunit 1): Serine/threonine-protein phosphatase 6 regulatory subunit 1
- PPP6R2 (protein phosphatase 6 regulatory subunit 2): Serine/threonine-protein phosphatase 6 regulatory subunit 2
- REL (REL proto-oncogene, NF-kB subunit): Proto-oncogene c-Rel
- RELA (RELA proto-oncogene, NF-kB subunit): Transcription factor p65
- SKP1 (S-phase kinase associated protein 1): S-phase kinase-associated protein 1

Functions: cytokine activity; canonical NF-kappaB signal transduction
